Mir16-2 (MGI:MGI:3618690)
Organism: Mus musculus
Type: Gene Ontology causal activity model

Annotated activities:
- Mir16-2 acts causally upstream of or within ossification [direct assay: PMID 25751060]
- Mir16-2 acts causally upstream of or within cellular response to lipopolysaccharide [direct assay: PMID 18762567]
- Mir16-2 acts causally upstream of or within sensory perception of sound [expression pattern: PMID 23646144]
- Mir16-2 acts causally upstream of or within response to bacterium [expression pattern: PMID 24205035]
- Mir16-2 acts causally upstream of or within response to wounding [expression pattern: PMID 24205035]
- Mir16-2 acts causally upstream of or within response to oxygen levels [direct assay: PMID 18723672]
- Mir16-2 acts causally upstream of or within cellular response to leukemia inhibitory factor [expression pattern: PMID 20439489]
Other statements:
- Mir16-2 (located in extracellular exosome) [direct assay: PMID 24205035]
- Mir16-2 (part of RISC complex) [direct assay: PMID 24205035]